Category: Thrombospondin family
Organism: Homo sapiens
Source: HGNC, mainclass

Members (5):
1. COMP, THBS1, THBS2, THBS3, THBS4